Pathway figure: Emerging Clinical Role of Spermine in Prostate Cancer
Paper: The Emerging Clinical Role of Spermine in Prostate Cancer. Qiang Peng, et al. Int J Mol Sci. 2021 May;22(9):4382. PMC8122740, F1

Caption: Spermine synthesis and catabolism in mammalian cells. Arginine produces ornithine through the action of arginase. Ornithine decarboxylase (ODC) is the first rate-limiting enzyme in spermine synthesis, in which ornithine is decarboxylated to produce putrescine. Spermidine synthase (SRS) and spermine synthase (SMS) are constitutively expressed aminopropyltransferases that catalyze the transfer of the aminopropyl group from decarboxylated S-adenosylmethionine (dcSAM) to putrescine and spermidine to form spermidine and spermine, respectively, as well as methylthioadenosine (MTA). The dcSAM is converted from S-adenosylmethionine (SAM) by enzymatic role of adenosylmethionine decarboxylase (AMD) as a second rate-limiting enzyme in polyamine synthesis. The central enzyme in the polyamine catabolic pathway is spermidine-spermine-N1-acetyltransferase (SSAT), which monoacetylates spermidine and mono-/diacetylates spermine. These acetylated polyamines are the substrates of N1-acetylpolyamine oxidase (PAO), which are catalyzed to form putrescine or spermidine, respectively. Spermine can be oxidized directly and specifically to produce spermidine by spermine oxidase (SMO).
